Curated chemical-gene interactions, Comparative Toxicogenomics Database
Organism: Homo sapiens

The compound analog binds to protein:
- ACTG1, ALB, ALDH7A1, ANXA2, ATP5F1A, ATP5MG, ATP5PO, CFL1, CSRP1, DSP, ENO1, FLNA, FTO, G6PD, GAPDH, GPI, HNRNPA2B1, HNRNPD, HNRNPK, HP1BP3, HSPA8, KEAP1, KHSRP, LDHA, LGALS1, MDH1, NPM1, PFN1, PGK1, PKM, PPIA, PRDX1, RPL10, RPL18, RPL23A, RPL35, RPL4, RPS13, RPS17, RPS18, RPS19, RPS28, RPS6, RPS8, RPS9, SF1, SFPQ, SNRPD2, SRP14, SRSF4, TAGLN, TAGLN2, TPI1, TPM1, TUBA1A, ZYX (PMID 26340163)

The compound results in increased expression of mRNA:
- AIM2, CASP3, GSDME, HMGB1, IL18, IL1B (PMID 33689708)
- CDKN1A, DDIT3, EGR1, GADD45A, HMOX1, PMAIP1 (PMID 21547369)

The compound analog binds to protein modified form:
- CAST, CCT3, CLIC1, DPYSL2, EEF1A1, IQGAP1, LDHB, MAP4, NPEPPS, RPL14, RPS5, VIM (PMID 26340163)

The compound results in increased expression of protein:
- AIM2, GSDME, HMGB1, IL18, IL1B (PMID 33689708)
- CAT, SOD1, SOD2 (PMID 20361947)
- NR1H4 (PMID 27939985)
- PMAIP1 (PMID 21547369)

The compound results in decreased activity of protein:
- CYP1A2, CYP2C19, CYP3A4 (PMID 11124226)

The compound results in increased cleavage of protein:
- CASP3 (PMID 21547369)
- GSDME (PMID 34655567)

The compound results in increased secretion of protein:
- IL18, IL1B (PMID 33689708)

The compound results in increased expression of protein alternative form:
- GSDME (PMID 33689708)

The compound affects the expression of protein:
- GYPA (PMID 20688127)

The compound results in decreased expression of protein:
- MYC (PMID 26036281)

The compound analog affects the localization of protein:
- NFE2L2 (PMID 26340163)

The compound results in increased phosphorylation of protein:
- TP53 (PMID 21547369)

Interactions in context:
- AIM2 protein affects the reaction [the compound results in increased expression of DFNA5 protein] (PMID 33689708)
- AIM2 protein affects the reaction [the compound results in increased expression of DFNA5 protein alternative form] (PMID 33689708)
- AIM2 protein affects the reaction [the compound results in increased expression of HMGB1 protein] (PMID 33689708)
- AIM2 protein affects the reaction [the compound results in increased secretion of IL18 protein] (PMID 33689708)
- AIM2 protein affects the reaction [the compound results in increased secretion of IL1B protein] (PMID 33689708)
- AIM2 protein affects the susceptibility to the compound (PMID 33689708)
- acetyl-aspartyl-glutamyl-valyl-aspartal inhibits the reaction [the compound results in increased cleavage of CASP3 protein] (PMID 34655567)
- the compound results in increased expression of and results in increased cleavage of CASP3 protein (PMID 33689708)
- benzyloxycarbonyl-isoleucyl-glutamyl-threonyl-aspartic acid fluoromethyl ketone inhibits the reaction [the compound results in increased cleavage of CASP3 protein] (PMID 34655567)
- GSDME protein affects the reaction [the compound results in increased cleavage of CASP3 protein] (PMID 34655567)
- PKM protein inhibits the reaction [the compound results in increased cleavage of CASP3 protein] (PMID 34655567)
- [the compound co-treated with NR1H4 protein] inhibits the reaction [Ethanol results in decreased expression of CPT1A mRNA] (PMID 27939985)
- [the compound co-treated with NR1H4 protein] inhibits the reaction [Ethanol results in decreased expression of CPT1A protein] (PMID 27939985)
- the compound inhibits the reaction [Ethanol results in decreased expression of CPT1A mRNA] (PMID 27939985)
- the compound inhibits the reaction [Ethanol results in decreased expression of CPT1A protein] (PMID 27939985)
- DFNA5 protein affects the reaction [the compound results in increased expression of HMGB1 protein] (PMID 33689708)
- DFNA5 protein affects the reaction [the compound results in increased secretion of IL18 protein] (PMID 33689708)
- DFNA5 protein affects the reaction [the compound results in increased secretion of IL1B protein] (PMID 33689708)
- DFNA5 protein affects the susceptibility to the compound (PMID 33689708)
- [the compound co-treated with NR1H4 protein] inhibits the reaction [Ethanol results in increased expression of FASN mRNA] (PMID 27939985)
- [the compound co-treated with NR1H4 protein] inhibits the reaction [Ethanol results in increased expression of FASN protein] (PMID 27939985)
- the compound inhibits the reaction [Ethanol results in increased expression of FASN mRNA] (PMID 27939985)
- the compound inhibits the reaction [Ethanol results in increased expression of FASN protein] (PMID 27939985)
- the compound inhibits the reaction [Ethanol results in increased activity of GPT protein] (PMID 27939985)
- the compound promotes the reaction [NR1H4 protein inhibits the reaction [Ethanol results in increased activity of GPT protein]] (PMID 27939985)
- NR1H4 protein promotes the reaction [the compound inhibits the reaction [Ethanol results in increased activity of GPT protein]] (PMID 27939985)
- acetyl-aspartyl-glutamyl-valyl-aspartal inhibits the reaction [the compound results in increased cleavage of GSDME protein] (PMID 34655567)
- benzyloxycarbonyl-isoleucyl-glutamyl-threonyl-aspartic acid fluoromethyl ketone inhibits the reaction [the compound results in increased cleavage of GSDME protein] (PMID 34655567)
- GSDME protein affects the reaction [the compound results in increased expression of IL1B protein] (PMID 34655567)
- GSDME protein affects the reaction [the compound results in increased secretion of IL18 protein] (PMID 34655567)
- GSDME protein affects the reaction [the compound results in increased secretion of IL1B protein] (PMID 34655567)
- PKM protein inhibits the reaction [the compound results in increased cleavage of GSDME protein] (PMID 34655567)
- acetyl-aspartyl-glutamyl-valyl-aspartal inhibits the reaction [the compound results in increased secretion of IL18 protein] (PMID 34655567)
- benzyloxycarbonyl-isoleucyl-glutamyl-threonyl-aspartic acid fluoromethyl ketone inhibits the reaction [the compound results in increased secretion of IL18 protein] (PMID 34655567)
- PKM protein inhibits the reaction [the compound results in increased secretion of IL18 protein] (PMID 34655567)
- acetyl-aspartyl-glutamyl-valyl-aspartal inhibits the reaction [the compound results in increased secretion of IL1B protein] (PMID 34655567)
- benzyloxycarbonyl-isoleucyl-glutamyl-threonyl-aspartic acid fluoromethyl ketone inhibits the reaction [the compound results in increased secretion of IL1B protein] (PMID 34655567)
- PKM protein inhibits the reaction [the compound results in increased expression of IL1B protein] (PMID 34655567)
- PKM protein inhibits the reaction [the compound results in increased secretion of IL1B protein] (PMID 34655567)
- the compound inhibits the reaction [Tetradecanoylphorbol Acetate affects the localization of and results in increased phosphorylation of JUN protein] (PMID 20152819)
- the compound inhibits the reaction [Tetradecanoylphorbol Acetate results in increased phosphorylation of MAPK1 protein] (PMID 20152819)
- the compound inhibits the reaction [TP53 protein mutant form results in increased phosphorylation of MAPK1 protein] (PMID 31976328)
- the compound inhibits the reaction [Tetradecanoylphorbol Acetate results in increased phosphorylation of MAPK3 protein] (PMID 20152819)
- the compound inhibits the reaction [TP53 protein mutant form results in increased phosphorylation of MAPK3 protein] (PMID 31976328)
- the compound inhibits the reaction [Tetradecanoylphorbol Acetate results in increased expression of MMP14 mRNA] (PMID 20152819)
- the compound inhibits the reaction [Tetradecanoylphorbol Acetate results in increased expression of MMP14 protein] (PMID 20152819)
- the compound inhibits the reaction [Tetradecanoylphorbol Acetate results in increased activity of MMP2 protein] (PMID 20152819)
- the compound inhibits the reaction [Tetradecanoylphorbol Acetate results in increased expression of MMP2 mRNA] (PMID 20152819)
- the compound inhibits the reaction [Tetradecanoylphorbol Acetate results in increased activity of MMP9 protein] (PMID 20152819)
- the compound inhibits the reaction [Tetradecanoylphorbol Acetate results in increased expression of MMP9 mRNA] (PMID 20152819)
- the compound inhibits the reaction [Tetradecanoylphorbol Acetate results in increased secretion of MMP9 protein] (PMID 20152819)
- the compound inhibits the reaction [Tetradecanoylphorbol Acetate results in increased degradation of NFKBIA protein] (PMID 20152819)
- [the compound co-treated with NR1H4 protein] inhibits the reaction [Ethanol results in decreased expression of NR1H4 mRNA] (PMID 27939985, 27939985)
- [the compound co-treated with NR1H4 protein] inhibits the reaction [Ethanol results in decreased expression of NR1H4 protein] (PMID 27939985)
- [the compound co-treated with NR1H4 protein] inhibits the reaction [Ethanol results in decreased expression of PPARA mRNA] (PMID 27939985)
- [the compound co-treated with NR1H4 protein] inhibits the reaction [Ethanol results in decreased expression of PPARA protein] (PMID 27939985)
- [the compound co-treated with NR1H4 protein] inhibits the reaction [Ethanol results in increased expression of SREBF1 mRNA] (PMID 27939985)
- [the compound co-treated with NR1H4 protein] inhibits the reaction [Ethanol results in increased expression of SREBF1 protein] (PMID 27939985)
- the compound inhibits the reaction [Ethanol results in decreased expression of NR1H4 mRNA] (PMID 27939985)
- the compound inhibits the reaction [Ethanol results in decreased expression of NR1H4 protein] (PMID 27939985)
- the compound inhibits the reaction [Ethanol results in decreased expression of PPARA mRNA] (PMID 27939985)
- the compound inhibits the reaction [Ethanol results in decreased expression of PPARA protein] (PMID 27939985)
- the compound inhibits the reaction [Tetradecanoylphorbol Acetate affects the localization of PRKCA protein] (PMID 20152819)
- the compound inhibits the reaction [Tetradecanoylphorbol Acetate results in increased phosphorylation of PRKCA protein] (PMID 20152819)
- the compound inhibits the reaction [Tetradecanoylphorbol Acetate affects the localization of and results in increased phosphorylation of RELA protein] (PMID 20152819)
- the compound inhibits the reaction [TP53 protein mutant form results in increased phosphorylation of RELA protein] (PMID 31976328)
- the compound inhibits the reaction [Ethanol results in increased expression of SREBF1 mRNA] (PMID 27939985)
- the compound inhibits the reaction [Ethanol results in increased expression of SREBF1 protein] (PMID 27939985)
- the compound inhibits the reaction [TP53 protein mutant form results in increased export of Doxorubicin] (PMID 31976328)

Effects on cell and tissue processes:
- AIM2 protein affects the reaction [the compound results in increased apoptotic process], in MCF-7 Cells (PMID 33689708)
- AIM2 protein affects the reaction [the compound results in increased apoptotic process], in Breast, Cell Line, Tumor (PMID 33689708)
- the compound affects the reaction [TP53 protein mutant form inhibits the reaction [Doxorubicin results in increased apoptotic process]], in Liver, Cell Line, Tumor (PMID 31976328)
- the compound results in increased apoptotic process, in Melanocytes, Cell Line, Tumor (PMID 21547369)
- the compound results in increased apoptotic process, in MCF-7 Cells (PMID 33689708)
- the compound results in increased apoptotic process, in Breast, Cell Line, Tumor (PMID 33689708)
- DFNA5 protein affects the reaction [the compound results in increased apoptotic process], in MCF-7 Cells (PMID 33689708)
- DFNA5 protein affects the reaction [the compound results in increased apoptotic process], in Breast, Cell Line, Tumor (PMID 33689708)
- PMAIP1 mutant form inhibits the reaction [the compound results in increased apoptotic process], in Melanocytes, Cell Line, Tumor (PMID 21547369)
- the compound results in decreased ATP biosynthetic process, in HL-60 Cells (PMID 26036281)
- the compound results in decreased ATP biosynthetic process, in Lung, Cell Line, Tumor (PMID 26036281)
- the compound inhibits the reaction [Ethanol results in increased cell death], in Hepatocytes, Cell Line (PMID 27939985)
- [NR1H4 protein co-treated with the compound] inhibits the reaction [Ethanol results in increased cell death], in Hepatocytes, Cell Line (PMID 27939985)
- AIM2 protein affects the reaction [the compound results in decreased cell population proliferation], in MCF-7 Cells (PMID 33689708)
- AIM2 protein affects the reaction [the compound results in decreased cell population proliferation], in Breast, Cell Line, Tumor (PMID 33689708)
- the compound results in decreased cell population proliferation, in MCF-7 Cells (PMID 33689708)
- the compound results in decreased cell population proliferation, in Breast, Cell Line, Tumor (PMID 33689708)
- DFNA5 protein affects the reaction [the compound results in decreased cell population proliferation], in MCF-7 Cells (PMID 33689708)
- DFNA5 protein affects the reaction [the compound results in decreased cell population proliferation], in Breast, Cell Line, Tumor (PMID 33689708)
- the compound results in increased cellular lipid biosynthetic process, in Lung, Cell Line, Tumor (PMID 26036281)
- the compound results in increased cellular lipid biosynthetic process, in HL-60 Cells (PMID 26036281)
- acetyl-aspartyl-glutamyl-valyl-aspartal inhibits the reaction [the compound results in decreased cellular metabolic process], in Esophagus, Cell Line, Tumor (PMID 34655567)
- the compound affects the reaction [TP53 protein mutant form inhibits the reaction [Doxorubicin results in decreased cellular metabolic process]], in Liver, Cell Line, Tumor (PMID 31976328)
- the compound results in decreased cellular metabolic process, in MCF-7 Cells (PMID 33689708)
- the compound results in decreased cellular metabolic process, in Breast, Cell Line, Tumor (PMID 33689708)
- the compound results in decreased cellular metabolic process, in Esophagus, Cell Line, Tumor (PMID 34655567)
- benzyloxycarbonyl-isoleucyl-glutamyl-threonyl-aspartic acid fluoromethyl ketone inhibits the reaction [the compound results in decreased cellular metabolic process], in Esophagus, Cell Line, Tumor (PMID 34655567)
- GSDME protein affects the reaction [the compound results in decreased cellular metabolic process], in Esophagus, Cell Line, Tumor (PMID 34655567)
- PKM protein inhibits the reaction [the compound results in decreased cellular metabolic process], in Esophagus, Cell Line, Tumor (PMID 34655567)
- the compound inhibits the reaction [Ethanol results in increased cholesterol biosynthetic process], in Hepatocytes, Cell Line (PMID 27939985)
- the compound promotes the reaction [NR1H4 protein inhibits the reaction [Ethanol results in increased cholesterol biosynthetic process]], in Hepatocytes, Cell Line (PMID 27939985)
- NR1H4 protein promotes the reaction [the compound inhibits the reaction [Ethanol results in increased cholesterol biosynthetic process]], in Hepatocytes, Cell Line (PMID 27939985)
- the compound results in increased detection of oxidative stress, in Melanocytes, Cell Line, Tumor (PMID 21547369)
- the compound inhibits the reaction [Ethanol results in increased lactate dehydrogenase activity], in Hepatocytes, Cell Line (PMID 27939985)
- the compound promotes the reaction [NR1H4 protein inhibits the reaction [Ethanol results in increased lactate dehydrogenase activity]], in Hepatocytes, Cell Line (PMID 27939985)
- NR1H4 protein promotes the reaction [the compound inhibits the reaction [Ethanol results in increased lactate dehydrogenase activity]], in Hepatocytes, Cell Line (PMID 27939985)
- the compound inhibits the reaction [Ethanol results in increased L-aspartate:2-oxoglutarate aminotransferase activity], in Hepatocytes, Cell Line (PMID 27939985)
- NR1H4 protein promotes the reaction [the compound inhibits the reaction [Ethanol results in increased L-aspartate:2-oxoglutarate aminotransferase activity]], in Hepatocytes, Cell Line (PMID 27939985)
- [the compound co-treated with obeticholic acid] inhibits the reaction [Ethanol results in increased lipid biosynthetic process], in Hepatocytes, Cell Line (PMID 27939985)
- the compound inhibits the reaction [Ethanol results in increased lipid biosynthetic process], in Hepatocytes, Cell Line (PMID 27939985)
- the compound promotes the reaction [NR1H4 protein inhibits the reaction [Ethanol results in increased lipid biosynthetic process]], in Hepatocytes, Cell Line (PMID 27939985)
- NR1H4 protein promotes the reaction [the compound inhibits the reaction [Ethanol results in increased lipid biosynthetic process]], in Hepatocytes, Cell Line (PMID 27939985)
- the compound results in increased myeloid cell differentiation, in HL-60 Cells (PMID 26036281)
- the compound results in increased negative regulation of mitotic cell cycle, in HL-60 Cells (PMID 26036281)
- the compound results in increased phosphatidylserine exposure on apoptotic cell surface, in Melanocytes, Cell Line, Tumor (PMID 21547369)
- the compound analog results in increased protein localization to nucleus, in Bronchi, Epithelial Cells, Cell Line, Transformed (PMID 26340163)
- the compound results in increased pyroptosis, in MCF-7 Cells (PMID 33689708)
- the compound results in increased pyroptosis, in Breast, Cell Line, Tumor (PMID 33689708)
- the compound results in increased pyroptosis, in Esophagus, Cell Line, Tumor (PMID 34655567)
- GSDME protein affects the reaction [the compound results in increased pyroptosis], in Esophagus, Cell Line, Tumor (PMID 34655567)
- the compound inhibits the reaction [Ethanol results in increased triglyceride biosynthetic process], in Hepatocytes, Cell Line (PMID 27939985)
- the compound promotes the reaction [NR1H4 protein inhibits the reaction [Ethanol results in increased triglyceride biosynthetic process]], in Hepatocytes, Cell Line (PMID 27939985)
- NR1H4 protein promotes the reaction [the compound inhibits the reaction [Ethanol results in increased triglyceride biosynthetic process]], in Hepatocytes, Cell Line (PMID 27939985)
- the compound results in decreased vacuole organization, in Esophagus, Cell Line, Tumor, Vacuoles (PMID 34655567)

Compound: artenimol (MeSH C039060)
